Organism: Mus musculus
Source: TRRUST v2
Content: regulatory links found by sentence-based text mining and checked by hand

Activated targets (15):
- Apoa4 (apolipoprotein A-IV): PMID 16929032, 15583007
- Cdx2 (caudal type homeobox 2): PMID 18655789
- Cebpa (CCAAT/enhancer binding protein alpha): PMID 15155787
- Cebpb (CCAAT/enhancer binding protein beta): PMID 15155787
- Cyp4a12a (cytochrome P450, family 4, subfamily a, polypeptide 12a): PMID 15155787
- Cyp4a12b (cytochrome P450, family 4, subfamily a, polypeptide 12B): PMID 15155787
- G6pc1 (glucose-6-phosphatase catalytic subunit 1): PMID 18805788, 12416993, 20421289
- Gck (glucokinase): PMID 18805788
- Gstp1 (glutathione S-transferase, pi 1): PMID 15155787
- Gstp2 (glutathione S-transferase, pi 2): PMID 15155787
- Hmga2 (high mobility group AT-hook 2): PMID 23523371
- Pklr (pyruvate kinase liver and red blood cell): PMID 9699482
- Ppara (peroxisome proliferator activated receptor alpha): PMID 19933841, 19708687, 9893938
- Shbg (sex hormone binding globulin): PMID 22210320
- Slc6a19 (solute carrier family 6 (neurotransmitter transporter), member 19): PMID 24121511

Repressed targets (9):
- Cyp2a4 (cytochrome P450, family 2, subfamily a, polypeptide 4): PMID 15155787
- Foxa1 (forkhead box A1): PMID 15155787
- Foxa2 (forkhead box A2): PMID 15155787
- Slc10a1 (solute carrier family 10 (sodium/bile acid cotransporter family), member 1): PMID 16584384
- Onecut1 (one cut domain, family member 1): PMID 15155787
- Slc27a5 (solute carrier family 27 (fatty acid transporter), member 5): PMID 14583614
- Ppargc1a (peroxisome proliferative activated receptor, gamma, coactivator 1 alpha): PMID 15155787
- Csn2 (casein beta): PMID 16584384
- Cyp2b9 (cytochrome P450, family 2, subfamily b, polypeptide 9): PMID 15155787

Targets reported both ways (1):
- Cyp7a1 (cytochrome P450, family 7, subfamily a, polypeptide 1): PMID 21963511, 23038264, 23626788, 16492670, 17636037

Targets, direction not stated (11):
- Acmsd (amino carboxymuconate semialdehyde decarboxylase): PMID 16807375
- Apoc3 (apolipoprotein C-III): PMID 12747582
- Cfb (complement factor B): PMID 8939972
- Cyp3a11 (cytochrome P450, family 3, subfamily a, polypeptide 11): PMID 20926756
- Cyp3a41a (cytochrome P450, family 3, subfamily a, polypeptide 41A): PMID 12514743
- F12 (coagulation factor XII (Hageman factor)): PMID 9794469
- Lipc (lipase C, hepatic type): PMID 16603721
- Pck1 (phosphoenolpyruvate carboxykinase 1, cytosolic): PMID 20421289
- Perp (PERP, TP53 apoptosis effector): PMID 22241473
- Rare1 (retinoic acid response element 1): PMID 16713227
- Rare2 (retinoic acid response element 2): PMID 16713227

Transcription factor: Hnf4a (hepatic nuclear factor 4, alpha)
